Data on one enzyme class from the literature (BRENDA) (part 2 of 2)
Reaction: GDP-alpha-D-mannose = GDP-4-dehydro-alpha-D-rhamnose + H2O

Purification:
- by ultrasonication, centrifugation, on Ni2+-nitrilotriacetic acid resin and by anion exchange chromatography, to greater than 95% purity; Pseudomonas aeruginosa [King 2009]
- GSH-Sepharose 4B column chromatography; Paramecium bursaria Chlorella virus-1, Acanthocystis turfacea chlorella virus 1 [Fruscione 2008]
- Hi-Trap chelating column chromatography; Burkholderia cepacia [Sousa 2013]
- only isoenzyme L-GMD and isoenzyme M-GMD are soluble, isoenzyme S-GMD is inactive and forms a precipitate; Homo sapiens [Bisso 1999]
- recombinant His-tagged GMD from Escherichia coli by nickel affinity chromatography; Mortierella alpina [Ren 2010]
- to near homogeneity by nickel ion affinity chromatography; Mortierella alpina [Ren 2010]

Application:
- biotechnology (repression of the GMD gene is thus very useful for deleting immunogenic total fucose residues and facilitating the production of pharmaceutical glycoproteins in plants); Nicotiana benthamiana [Matsuo 2011]
- synthesis (GMD knockout CHO cells are ideal host cells for the manufacture of completely non-fucosylated therapeutic antibodies and completely O-fucose-negative therapeutics as well); Cricetulus griseus [Kanda 2007]
- synthesis (repression of the GMD gene is thus very useful for deleting immunogenic total fucose residues and facilitating the production of pharmaceutical glycoproteins in plants); Nicotiana benthamiana [Matsuo 2011]

Enzyme: EC 4.2.1.47: GDP-mannose 4,6-dehydratase.
Names used:
- ATCV-1GMD; Acanthocystis turfacea chlorella virus 1 [Fruscione 2008]
- bceN; Burkholderia cepacia [Sousa 2013]
- GDP-alpha-D-mannose 4,6-dehydratase; Aggregatibacter actinomycetemcomitans [Suzuki 2002]
- GDP-D-mannose 4,6-dehydratase; Paramecium bursaria Chlorella virus-1, Acanthocystis turfacea chlorella virus 1, Mortierella alpina [Fruscione 2008, Ren 2010]
- GDP-D-mannose-4,6-dehydratase; Pseudomonas aeruginosa, Escherichia coli, Nicotiana benthamiana, Homo sapiens, Burkholderia cepacia [King 2009, Chin 2013, Matsuo 2014, Bisht 2012, Sousa 2013]
- GDP-mannose 4, 6-dehydratase; Bacteroides thetaiotaomicron [Jang 2010]
- GDP-mannose 4,6 dehydratase; Drosophila melanogaster [Ayukawa 2012]
- GDP-mannose dehydrogenase; Pseudomonas aeruginosa, Arabidopsis thaliana [Tatnell 1993, Siddique 2009]
- GDP-mannose-4,6-dehydratase; Homo sapiens [Nakayama 2013]
- GMD; Paramecium bursaria Chlorella virus-1, Acanthocystis turfacea chlorella virus 1, Mortierella alpina, Pseudomonas aeruginosa, Bacteroides thetaiotaomicron, Nicotiana benthamiana, Escherichia coli, Homo sapiens, Burkholderia cepacia, Drosophila melanogaster [Fruscione 2008, Ren 2010, King 2009, Jang 2010, Matsuo 2011, Chin 2013, Matsuo 2014, Bisht 2012, Sousa 2013, Ayukawa 2012]
- GMDS; Homo sapiens [Nakayama 2013]
- guanosine 5'-diphosphate-D-mannose 4,6-dehydratase; Nicotiana benthamiana [Matsuo 2011]
- L-GMD (isoenzyme); Homo sapiens [Bisso 1999]
- M-GMD (isoenzyme); Homo sapiens [Bisso 1999]
- MUR1; Arabidopsis thaliana [Mulichak 2002]
- PBCV-1 GMD; Paramecium bursaria chlorella virus, Paramecium bursaria Chlorella virus-1 [Rosano 2006, Fruscione 2008]
- S-GMD (isoenzyme); Homo sapiens [Bisso 1999]

References:
[Mulichak 2002] Mulichak, A.M.; Bonin, C.P.; Reiter, W.D.; Garavito, R.M. Structure of the MUR1 GDP-mannose 4,6-dehydratase from Arabidopsis thaliana: implications for ligand binding and specificity (2002), Biochemistry, 41, 15578-15589.
[Suzuki 2002] Suzuki, N.; Nakano, Y.; Yoshida, Y.; Nezu, T.; Terada, Y.; Yamashita, Y.; Koga, T. Guanosine diphosphate-4-keto-6-deoxy-D-mannose reductase in the pathway for the synthesis of GDP-6-deoxy-D-talose in Actinobacillus actinomycetemcomitans (2002), Eur. J. Biochem., 269, 5963-5971.
[Bisso 1999] Bisso, A.; Sturla, L.; Zanardi, D.; De Flora, A.; Tonetti, M. Structural and enzymatic characterization of human recombinant GDP-D-mannose-4,6-dehydratase (1999), FEBS Lett., 456, 370-374.
[Rosano 2006] Rosano, C.; Zuccotti, S.; Sturla, L.; Fruscione, F.; Tonetti, M.; Bolognesi, M. Quaternary assembly and crystal structure of GDP-D-mannose 4,6 dehydratase from Paramecium bursaria Chlorella virus (2006), Biochem. Biophys. Res. Commun., 339, 191-195.
[Tatnell 1993] Tatnell, P.J.; Russell, N.J.; Gacesa, P. A metabolic study of the activity of GDP-mannose dehydrogenase and concentrations of activated intermediates of alginate biosynthesis in Pseudomonas aeruginosa (1993), J. Gen. Microbiol., 139, 119-127.
[Fruscione 2008] Fruscione, F.; Sturla, L.; Duncan, G.; Van Etten, J.L.; Valbuzzi, P.; De Flora, A.; Di Zanni, E.; Tonetti, M. Differential role of NADP+ and NADPH in the activity and structure of GDP-D-mannose 4,6-dehydratase from two Chlorella viruses (2008), J. Biol. Chem., 283, 184-193.
[Kanda 2007] Kanda, Y.; Imai-Nishiya, H.; Kuni-Kamochi, R.; Mori, K.; Inoue, M.; Kitajima-Miyama, K.; Okazaki, A.; Iida, S.; Shitara, K.; Satoh, M. Establishment of a GDP-mannose 4,6-dehydratase (GMD) knockout host cell line: a new strategy for generating completely non-fucosylated recombinant therapeutics (2007), J. Biotechnol., 130, 300-310.
[Siddique 2009] Siddique, S.; Endres, S.; Atkins, J.M.; Szakasits, D.; Wieczorek, K.; Hofmann, J.; Blaukopf, C.; Urwin, P.E.; Tenhaken, R.; Grundler, F.M.; Kreil, D.P.; Bohlmann, H. Myo-inositol oxygenase genes are involved in the development of syncytia induced by Heterodera schachtii in Arabidopsis roots (2009), New Phytol., 184, 457-472.
[Ren 2010] Ren, Y.; Perepelov, A.V.; Wang, H.; Zhang, H.; Knirel, Y.A.; Wang, L.; Chen, W. Biochemical characterization of GDP-L-fucose de novo synthesis pathway in fungus Mortierella alpina (2010), Biochem. Biophys. Res. Commun., 391, 1663-1669.
[King 2009] King, J.D.; Poon, K.K.; Webb, N.A.; Anderson, E.M.; McNally, D.J.; Brisson, J.R.; Messner, P.; Garavito, R.M.; Lam, J.S. The structural basis for catalytic function of GMD and RMD, two closely related enzymes from the GDP-D-rhamnose biosynthesis pathway (2009), FEBS J., 276, 2686-2700.
[Jang 2010] Jang, M.; Lee, W.; Shin, S.; Han, N.; Seo, J.; Kim, M. Molecular cloning of the genes for GDP-mannose 4,6-dehydratase and GDP-L-fucose synthetase from Bacteroides thetaiotaomicron (2010), Food Sci. Biotechnol., 19, 849-855.
[Matsuo 2011] Matsuo, K.; Matsumura, T. Deletion of fucose residues in plant N-glycans by repression of the GDP-mannose 4,6-dehydratase gene using virus-induced gene silencing and RNA interference (2011), Plant Biotechnol. J., 9, 264-281.
[Chin 2013] Chin, Y.W.; Park, J.B.; Park, Y.C.; Kim, K.H.; Seo, J.H. Metabolic engineering of Corynebacterium glutamicum to produce GDP-L-fucose from glucose and mannose (2013), Bioprocess Biosyst. Eng., 36, 749-756.
[Matsuo 2014] Matsuo, K.; Kagaya, U.; Itchoda, N.; Tabayashi, N.; Matsumura, T. Deletion of plant-specific sugar residues in plant N-glycans by repression of GDP-D-mannose 4,6-dehydratase and beta-1,2-xylosyltransferase genes (2014), J. Biosci. Bioeng., 118, 448-454.
[Bisht 2012] Bisht, K.K.; Dudognon, C.; Chang, W.G.; Sokol, E.S.; Ramirez, A.; Smith, S. GDP-mannose-4,6-dehydratase is a cytosolic partner of tankyrase 1 that inhibits its poly(ADP-ribose) polymerase activity (2012), Mol. Cell. Biol., 32, 3044-3053.
[Sousa 2013] Sousa, S.A.; Feliciano, J.R.; Pinheiro, P.F.; Leitao, J.H. Biochemical and functional studies on the Burkholderia cepacia complex bceN gene, encoding a GDP-D-mannose 4,6-dehydratase (2013), PLoS ONE, 8, e56902.
[Nakayama 2013] Nakayama, K.; Moriwaki, K.; Imai, T.; Shinzaki, S.; Kamada, Y.; Murata, K.; Miyoshi, E. Mutation of GDP-mannose-4,6-dehydratase in colorectal cancer metastasis (2013), PLoS ONE, 8, e70298.
[Ayukawa 2012] Ayukawa, T.; Matsumoto, K.; Ishikawa, H.O.; Ishio, A.; Yamakawa, T.; Aoyama, N.; Suzuki, T.; Matsuno, K. Rescue of Notch signaling in cells incapable of GDP-L-fucose synthesis by gap junction transfer of GDP-L-fucose in Drosophila (2012), Proc. Natl. Acad. Sci. USA, 109, 15318-15323.